myo1d (ZFIN:ZDB-GENE-130531-15)
GO-CAM causal activity model. Organism: Danio rerio.

Annotated activities:
- myo1d acts causally upstream of or within Kupffer's vesicle development [mutant phenotype: PMID 30139971]